A KEGG ortholog group

Functional classification:
* KEGG Orthology (KO) > Brite Hierarchies > Protein families: metabolism > Lipopolysaccharide biosynthesis proteins
* Lipopolysaccharide biosynthesis proteins > O-antigen repeat unit

This ortholog is rhamnosyltransferase.
KEGG ortholog K07272
Symbol: rgpF
EC: 2.4.1.-

Cross-references:
* COG: COG3754

References:
* Yamashita Y et al. Genes involved in cell wall localization and side chain formation of rhamnose-glucose polysaccharide in Streptococcus mutans. J Bacteriol 180:5803-7 (1998) PMID:9791140
